FARP2 (FERM, ARH/RhoGEF and pleckstrin domain protein 2)
Homo sapiens, CollecTRI2

Regulator class: other regulator or complex
Content: signed links from curated resources and from text mining of abstracts (ExTRI2); counts in brackets are statements of an increase or a decrease

Activated targets (1):
- SOD2 (superoxide dismutase 2): SIGNOR (2 up, 0 down); PMID 19276662
